RFC4: innate immunity interactions
Curated in InnateDB. Organism: Homo sapiens.

- RNF2 (RING1B) physically associates with RFC4 (physical association). anti bait coimmunoprecipitation, epithelial cell, prostate gland, PMID 24457600